L-lysine biosynthesis via DAP pathway in Aquifex aeolicus (strain VF5)

Class: Amino-acid biosynthesis

Sub-pathway: (S)-tetrahydrodipicolinate from L-aspartate
Step 1 of 4: Aspartokinase, gene lysC (aq_1152), UniProt O67221, EC 2.7.2.4
  L-aspartate + ATP = 4-phospho-L-aspartate + ADP [RHEA:23776]
Step 2 of 4: Aspartate-semialdehyde dehydrogenase, gene asd (aq_1866), UniProt O67716, EC 1.2.1.11
  L-aspartate 4-semialdehyde + phosphate + NADP(+) = 4-phospho-L-aspartate + NADPH + H(+) [RHEA:24284]
  Function: Catalyzes the NADPH-dependent formation of L-aspartate-semialdehyde (L-ASA) by the reductive dephosphorylation of L-aspartyl-4-phosphate.
  Evidence for the pathway: by sequence model
Step 3 of 4: 4-hydroxy-tetrahydrodipicolinate synthase, gene dapA (aq_1143), UniProt O67216, EC 4.3.3.7
  L-aspartate 4-semialdehyde + pyruvate = (2S,4S)-4-hydroxy-2,3,4,5-tetrahydrodipicolinate + H2O + H(+) [RHEA:34171]
  Location: Cytoplasm
  Evidence for the pathway: by sequence model
Step 4 of 4: 4-hydroxy-tetrahydrodipicolinate reductase, gene dapB (aq_916), UniProt O67061, EC 1.17.1.8
  (S)-2,3,4,5-tetrahydrodipicolinate + NAD(+) + H2O = (2S,4S)-4-hydroxy-2,3,4,5-tetrahydrodipicolinate + NADH + H(+) [RHEA:35323]
  (S)-2,3,4,5-tetrahydrodipicolinate + NADP(+) + H2O = (2S,4S)-4-hydroxy-2,3,4,5-tetrahydrodipicolinate + NADPH + H(+) [RHEA:35331]
  Location: Cytoplasm
  Evidence for the pathway: by sequence model

Sub-pathway: LL-2,6-diaminopimelate from (S)-tetrahydrodipicolinate (aminotransferase route)
Step 1 of 1: LL-diaminopimelate aminotransferase, gene dapL (aq_273), UniProt O66630, EC 2.6.1.83
  (2S,6S)-2,6-diaminopimelate + 2-oxoglutarate = (S)-2,3,4,5-tetrahydrodipicolinate + L-glutamate + H2O + H(+) [RHEA:23988]
  Cofactors: pyridoxal 5'-phosphate
  Function: Involved in the synthesis of meso-diaminopimelate (m-DAP or DL-DAP), required for both lysine and peptidoglycan biosynthesis. Catalyzes the direct conversion of tetrahydrodipicolinate to LL-diaminopimelate.
  Evidence for the pathway: by sequence model

Sub-pathway: DL-2,6-diaminopimelate from LL-2,6-diaminopimelate
Step 1 of 1: Diaminopimelate epimerase, gene dapF (aq_1838), UniProt O67693, EC 5.1.1.7
  (2S,6S)-2,6-diaminopimelate = meso-2,6-diaminopimelate [RHEA:15393]
  Location: Cytoplasm
  Evidence for the pathway: by sequence model

Sub-pathway: L-lysine from DL-2,6-diaminopimelate
Step 1 of 1: Diaminopimelate decarboxylase, gene lysA (aq_1208), UniProt O67262, EC 4.1.1.20
  meso-2,6-diaminopimelate + H(+) = L-lysine + CO2 [RHEA:15101]
  Cofactors: pyridoxal 5'-phosphate
  Function: Specifically catalyzes the decarboxylation of meso-diaminopimelate (meso-DAP) to L-lysine.
